Pathway: AMP biosynthesis via salvage pathway
Organism: Salmonella paratyphi A (strain ATCC 9150 / SARB42)

Class: Purine metabolism

Sub-pathway: AMP from ADP
Step 1 of 1: Adenylate kinase, gene adk (SPA2234), UniProt Q5PFK8, EC 2.7.4.3
  AMP + ATP = 2 ADP [RHEA:12973]
  Location: Cytoplasm
  Function: Catalyzes the reversible transfer of the terminal phosphate group between ATP and AMP. Plays an important role in cellular energy homeostasis and in adenine nucleotide metabolism.
  Evidence for the pathway: by sequence model

Sub-pathway: AMP from adenine
Step 1 of 1: Adenine phosphoribosyltransferase, gene apt (SPA2239), UniProt Q5PFK3, EC 2.4.2.7
  AMP + diphosphate = 5-phospho-alpha-D-ribose 1-diphosphate + adenine [RHEA:16609]
  Location: Cytoplasm
  Function: Catalyzes a salvage reaction resulting in the formation of AMP, that is energically less costly than de novo synthesis.
  Evidence for the pathway: by sequence model
